ethyl salicylate
Homo sapiens, Comparative Toxicogenomics Database, MeSH C041835

Ethyl salicylate results in decreased activity of protein:
- HSD3B1 (PMID 39159849)

Interactions in context:
- ethyl salicylate inhibits the reaction [afimoxifene inhibits the reaction [ESRRG protein binds to NCOA2 protein]] (PMID 23583298)
